Alpha-Amylase locus in Streptocococcus

Functional roles, each with the reactions it catalyses.

Maltose/maltodextrin ABC transporter, substrate binding periplasmic protein MalE
  rxn05170: H2O [inside] + ATP [inside] + Maltose [outside] => ADP [inside] + Phosphate [inside] + H+ [inside] + Maltose [inside]
  rxn05608: H2O [inside] + ATP [inside] + Amylotriose [outside] => ADP [inside] + Phosphate [inside] + H+ [inside] + Amylotriose [inside]
  rxn10174: H2O [inside] + ATP [inside] + Maltohexaose [outside] => ADP [inside] + Phosphate [inside] + H+ [inside] + Maltohexaose [inside]

Class: Carbohydrates > Polysaccharides